Causal activity model. Organism: Danio rerio.

1. activity of gtpbp3 [mutant phenotype: PMID 30916346]
   is causally upstream of or within mitochondrial tRNA modification [mutant phenotype: PMID 30916346]

2. activity of gtpbp3 [mutant phenotype: PMID 30916346]
   is causally upstream of or within step 3 (tRNA stabilization) [mutant phenotype: PMID 30916346]

3. tRNA stabilization
   occurs in: mitochondrion [PMID 30916346]

4. activity of gtpbp3 [mutant phenotype: PMID 30916346]
   is causally upstream of step 5 (regulation of protein stability) [mutant phenotype: PMID 30916346]

5. regulation of protein stability
   occurs in: mitochondrion [PMID 30916346]

6. tRNA 5-taurinomethyluridine synthase activity, enabled by gtpbp3 [mutant phenotype: PMID 30916346]

Gene products: gtpbp3

Model: Zebrafish gtpbp3 role in tRNA processing